Olfr768: innate immunity interactions
Curated in InnateDB. Organism: Mus musculus.

- Irf8 interacts with Olfr768 (physical association; Olfr768 dna). chromatin immunoprecipitation array, macrophage, ascites, PMID 21731497